MNXR151287: alpha-glucosidase

Reaction: alpha-D-galactose (MNXM1364486) + H(+) (MNXM1) + 4-nitrophenol (MNXM526) = 4-nitrophenyl alpha-D-galactoside (MNXM14780) + H2O (WATER)
Mass and charge balanced.
Compounds:
- alpha-D-galactose (MNXM1364486; chebi:28061), C6H12O6, charge 0, SMILES OC[C@H]1O[C@H](O)[C@H](O)[C@@H](O)[C@H]1O
- H(+) (MNXM1; mnx:PROTON), H, charge 1, SMILES [H+]
- 4-nitrophenol (MNXM526; chebi:57917), C6H4NO3, charge -1, SMILES O=[N+]([O-])C1=CC=C([O-])C=C1
- 4-nitrophenyl alpha-D-galactoside (MNXM14780; chebi:546840), C12H15NO8, charge 0, SMILES O=[N+]([O-])C1=CC=C(O[C@H]2O[C@H](CO)[C@H](O)[C@H](O)[C@H]2O)C=C1
- H2O (WATER; mnx:WATER), H2O, charge 0, SMILES [H]O[H]
EC numbers: 3.2.1.20 (alpha-glucosidase); 3.2.1.22 (alpha-galactosidase)

The same reaction in each source database:
- SABIO-RK 9869: H2O + p-Nitrophenyl-alpha-D-galactoside = alpha-D-Galactose + p-Nitrophenol
